Transcription factor: TRIM22 (tripartite motif containing 22)
Species: Homo sapiens
Database: CollecTRI
Content: signed transcription factor to target gene interactions collected from curated and text-mined resources

Activated targets (1):
- JUN (Jun proto-oncogene, AP-1 transcription factor subunit): GOA; PMID 23077300

Targets with no sign in the literature, counted as activated by default (2):
- RELA (RELA proto-oncogene, NF-kB subunit): TRRUST; PMID 21651891
- NFKB1 (nuclear factor kappa B subunit 1): TRRUST; PMID 21651891
